EC 1.2.1.100: 5-formyl-3-hydroxy-2-methylpyridine 4-carboxylate 5-dehydrogenase

Reaction catalysed:
- 5-formyl-3-hydroxy-2-methylpyridine-4-carboxylate + NAD(+) + H2O = 5-hydroxy-6-methylpyridine-3,4-dicarboxylate + NADH + 2 H(+)
Comments:
- The enzyme, characterized from the bacteria Pseudomonas sp. MA-1 and Mesorhizobium loti, participates in the degradation of pyridoxine (vitamin B6).
Class: Oxidoreductases (EC 1.-.-.-) > Acting on the aldehyde or oxo group of donors (EC 1.2.-.-) > With NAD(+) or NADP(+) as acceptor (EC 1.2.1.-)
Rhea reactions: 5-formyl-3-hydroxy-2-methylpyridine-4-carboxylate + NAD(+) + H2O = 5-hydroxy-6-methylpyridine-3,4-dicarboxylate + NADH + 2 H(+) (RHEA:19693)
Pathways recorded on its proteins:
- Cofactor degradation; B6 vitamer degradation (1)

Swiss-Prot proteins (1 in 1 organisms):
- Mesorhizobium japonicum (strain LMG 29417 / CECT 9101 / MAFF 303099) (Mesorhizobium loti (strain MAFF 303099)): fhmpcd1 (Q988C8)
